MNXR159279: 2-lysophosphatidylcholine O-acyl transferase (18:2(9Z,12Z)/16:1(9Z))

Reaction: 1-18:2(9Z,12Z)-2-lysophosphatidylcholine + (9Z)-hexadecenoyl-CoA = Phosphatidylcholine(18:2(9Z,12Z)/16:1(9Z)) + CoA
Not balanced or not checked.
Compounds:
- 1-18:2(9Z,12Z)-2-lysophosphatidylcholine (MNXM1091653; biggM:1agpc182)
- (9Z)-hexadecenoyl-CoA (MNXM1364251; chebi:61540), C37H60N7O17P3S, charge -4, SMILES CCCCCC/C=C\CCCCCCCC(=O)SCCNC(=O)CCNC(=O)[C@H](O)C(C)(C)COP(=O)([O-])OP(=O)([O-])OC[C@H]1O[C@@H](N2C=NC3=C2N=CN=C3N)[C@H](O)[C@@H]1OP(=O)([O-])[O-]
- Phosphatidylcholine(18:2(9Z,12Z)/16:1(9Z)) (MNXM1093780; biggM:pc182n61619Z)
- CoA (MNXM727276; chebi:57287), C21H32N7O16P3S, charge -4, SMILES CC(C)(COP(=O)([O-])OP(=O)([O-])OC[C@H]1O[C@@H](N2C=NC3=C2N=CN=C3N)[C@H](O)[C@@H]1OP(=O)([O-])[O-])[C@@H](O)C(=O)NCCC(=O)NCCS

The same reaction in each source database:
- BiGG LPCAT_LNA_HDE_sn2_c (2-lysophosphatidylcholine O-acyl transferase (18:2(9Z,12Z)/16:1(9Z))): Coenzyme A + Phosphatidylcholine(18:2(9Z,12Z)/16:1(9Z)) = Hexadecenoyl-CoA (n-C16:1CoA) + 1-18:2(9Z,12Z)-2-lysophosphatidylcholine
